Endogenous TRAIL function in multidrug-resistant cancer cells
Expression of the multidrug transporter P-glycoprotein is inversely related to that of apoptosis-associated endogenous TRAIL. Paloma S. Souza, et al. Exp Cell Res. ;336(2):318-328. PMC4522412, Fig. 7

Schematic diagram of endogenous TRAIL function in multidrug-resistant cancer cells. In drug-resistant cells expressing P-glycoprotein (e.g., HeLa MDR-OFF (Pgp-ON) and KB-C1 cells), its intracellular environment allows a better response upon sTRAIL binding to death receptors and apoptotic signal transduction, compared to the environment when Pgp activity is lost. When Pgp is suppressed, as in HeLa MDR-Off cells treated with doxycycline (Pgp-OFF) or KB-C1 cells with Pgp knockdown, changes in the intracellular environment favor transactivation of p53, which induces TRAIL and DcR1 proteins. While the decoy receptor reduces sTRAIL-mediated apoptotic signal transduction, endogenous TRAIL in the cytoplasm seems to inhibit the extrinsic pathway signal transduction. These genes collectively reduce sTRAIL-mediated apoptosis once MDR cells lose Pgp expression or function.

Automatic matches of the figure's words to Homo sapiens gene names (unchecked): TNFRSF10B, TNFRSF1A, WDTC1, TP53, TNFRSF10D, FAS, TNFRSF10C, TNFSF10, TNFRSF1B, PGP, TNFRSF10A
